Organism: Homo sapiens
Category: Drug Action

Compounds and other labels in the diagram
Aztreonam

Pathway: Aztreonam Drug Metabolism Action Pathway (PW144481)